A drug group

Class:
  Metabolizing enzyme substrate
  DG03306  FMO substrate

The drug group described above: FMO3 substrate
KEGG drug group DG02950

Members:
  Itopride
  D08094  Itopride (INN)
  D02729  Itopride hydrochloride (JAN)  <JP>
  Teneligliptin
  D08616  Teneligliptin (INN)
  D09756  Teneligliptin hydrobromide hydrate (JAN)  <JP>
  D11968  Teneligliptin hydrobromide (JAN)
  Dasatinib
  D03658  Dasatinib (JAN/INN)  <JP>
  D06414  Dasatinib (USAN); Dasatinib hydrate (JAN)  <JP/US>
  D12609  Dasatinib laurylsulfate (USAN)
  Fedratinib
  D10630  Fedratinib (USAN/INN)
  D11296  Fedratinib hydrochloride (USAN); Fedratinib hydrochloride hydrate (JAN)  <JP/US>
  D11406  Risdiplam (JAN/USAN/INN)  <JP/US>
  Almotriptan
  D02824  Almotriptan (USAN)
  D02825  Almotriptan malate (USP)  <US>
  D10897  Teneligliptin and canagliflozin  <JP>
